MNXR179527: RXN-8267

Reaction: UDP + quercetin 3-O-rhamnoside = UDP-beta-L-rhamnose + CPD-520
Not balanced or not checked.

The same reaction in each source database:
- ModelSEED rxn30951 (RXN-8267; reac_1023): UDP-L-rhamnose + CPD-520 = UDP + quercetin 3-O-rhamnoside
